SAR 020106
organism not stated, Comparative Toxicogenomics Database, MeSH C547874

SAR 020106 results in decreased activity of protein:
- BRSK1, BRSK2, CHEK1, IRAK1, NUAK1, RPS6KA1, RPS6KA3 (PMID 22111927)
